Automatic matches of the figure's words to Drosophila melanogaster gene names (unchecked): dk, adp, pi, ci, Nak, ca, na, SecCl

Caption: Model: The role of secCl within the tyramine/leucokinin diuretic pathway. A model describing the role of secCl within the signaling pathways of the diuretic hormones tyramine (Tyr) and Drosophila leucokinin (DK). Diuretic hormones bind to their respective GPCRs on the basolateral membrane of stellate cells, which triggers the release of calcium from intracellular stores via the PLC/IP3 pathway. Through an unknown mechanism, this rise in intracellular [Ca++] results in the activation of ClC-a (orange), and secCl (red). ClC-a, localized to the basolateral membrane, provides necessary Cl− entry into the cell from the hemolymph and secCl, localized to the apical membrane, provides a route for Cl− exit into the lumen. FSRs increase as a consequence of increased chloride secretion.
Paper: secCl is a cys-loop ion channel necessary for the chloride conductance that mediates hormone-induced fluid secretion in Drosophila. Daniel Feingold, et al. Sci Rep. 2019;9:7464. PMC6522505, F7
Pathway figure: Model: The role of secCl within the tyramine/leucokinin diuretic pathway
